Relations of Homo sapiens AMD1 in Comparative Toxicogenomics Database, through Pathway Commons
Gene-to-gene relations here were derived automatically, often by joining two papers through a shared chemical. They need not mean that one gene acts on the other.

AMD1 has its expression controlled by EGF [PMID 24758408]; PIK3CA [PMID 20453058].
AMD1 has its state changed by ABCC1 [PMID 12018890, 23052202, 26598702]; AQP9 [PMID 15336539, 16968895, 19100828, 23563754, 25953102, 26598702]; CSF3 [PMID 22940758, 26598702]; SLC2A1 [PMID 17064664, 26598702].
AMD1 is affected by 17beta-estradiol [PMID 24758408, 31614463, 32145629]; 2-methylcholine [PMID 21179406]; Arsenic Trioxide [PMID 26598702]; CGP 52608 [PMID 28238834]; Delta(9)-tetrahydrocannabinol [PMID 29691375]; Enterolactone [PMID 19167446]; FR900359 [PMID 37730182]; Flavonoids analog [PMID 18035473, 37167442]; N(alpha)-methyl-L-tryptophan [PMID 31054353]; Nicotine [PMID 16949557]; Resveratrol [PMID 12663506, 19167446]; acrolein [PMID 32699268]; afimoxifene [PMID 21233418]; aflatoxin B1 [PMID 20106945, 27153756]; all-trans-retinoic acid [PMID 15498508, 16054129]; alpha-pinene [PMID 32699268]; aristolochic acid A [PMID 33212167]; atrazine [PMID 22378314]; benzo[a]pyrene [PMID 27901495]; benzo[a]pyrene diol epoxide I [PMID 19150397, 20018196, 20382639]; bicalutamide [PMID 15790403]; butan-1-ol [PMID 29432896]; cadmium atom [PMID 35301059]; cisplatin [PMID 27392435]; cobalt dichloride [PMID 19320972, 19376846].
AMD1 is affected by copper(II) sulfate [PMID 19549813, 19789285]; coumestrol [PMID 19167446]; cyclosporin A [PMID 27989131]; dicrotophos [PMID 28302478]; doxorubicin [PMID 29803840]; estrogen [PMID 21233418]; ethyl methanesulfonate [PMID 23649840]; formaldehyde [PMID 23649840]; hydrogen peroxide [PMID 20044591, 21179406]; indometacin [PMID 16984733]; leflunomide [PMID 28988120]; methyl methanesulfonate [PMID 23649840]; nickel atom [PMID 24768652, 25583101]; ozone [PMID 32699268]; paracetamol [PMID 21420995, 29067470]; perfluorooctanoic acid [PMID 23978341]; silicon dioxide [PMID 25351596]; sodium arsenite [PMID 28589171]; tamibarotene [PMID 15498508]; tert-butyl hydroperoxide [PMID 27509014]; titanium dioxide [PMID 34973136]; valproic acid [PMID 23179753, 27188386]; volatile organic compound [PMID 32699268].
AMD1 is in a complex with RORA.